Reaction catalysed:
- (2S)-[(R)-hydroxy(phenyl)methyl]succinyl-CoA = (E)-2-benzylidenesuccinyl-CoA + H2O
Rhea reactions: (2S)-[(R)-hydroxy(phenyl)methyl]succinyl-CoA = (E)-2-benzylidenesuccinyl-CoA + H2O (RHEA:70227)
Pathways recorded on its proteins:
- Xenobiotic degradation; toluene degradation (1)

Swiss-Prot proteins (1 in 1 organisms):
- Thauera aromatica: bbsH (Q9KJE7)

This is EC 4.2.1.180, (E)-benzylidenesuccinyl-CoA hydratase.
Class: Lyases (EC 4.-.-.-) > Carbon-oxygen lyases (EC 4.2.-.-) > Hydro-lyases (EC 4.2.1.-)
Comments:
- The enzyme, purified from the bacterium Thauera aromatica, is involved in an anaerobic toluene degradation pathway in which it catalyzes the hydration of (E)-benzylidenesuccinyl-CoA.
